Participants:
- 1,2-didecanoyl-sn-glycerol [(S)-1,2-didecanoylglycerol]: CHEBI:18155; formula C23H44O5, charge 0; SMILES CCCCCCCCCC(=O)OC[C@H](CO)OC(=O)CCCCCCCCC
- CDP-choline [CDP-choline(1−)]: CHEBI:58779; formula C14H25N4O11P2, charge -1; SMILES C[N+](C)(C)CCOP(=O)([O-])OP(=O)([O-])OC[C@H]1O[C@@H](n2ccc(N)nc2=O)[C@H](O)[C@@H]1O
- 1,2-didecanoyl-sn-glycero-3-phosphocholine [1,2-dicapryl-sn-glycero-3-phosphocholine]: CHEBI:78226; formula C28H56NO8P, charge 0; SMILES CCCCCCCCCC(=O)OC[C@H](COP(=O)([O-])OCC[N+](C)(C)C)OC(=O)CCCCCCCCC
- CMP [cytidine 5'-monophosphate(2−)]: CHEBI:60377; formula C9H12N3O8P, charge -2; SMILES Nc1ccn([C@@H]2O[C@H](COP(=O)([O-])[O-])[C@@H](O)[C@H]2O)c(=O)n1
- H(+) [hydron]: CHEBI:15378; formula H, charge 1; SMILES [H+]
Reaction SMILES (left to right): CCCCCCCCCC(=O)OC[C@H](CO)OC(=O)CCCCCCCCC.C[N+](C)(C)CCOP(=O)([O-])OP(=O)([O-])OC[C@H]1O[C@@H](N2C=CC(N)=NC2=O)[C@H](O)[C@@H]1O>>CCCCCCCCCC(=O)OC[C@H](COP(=O)([O-])OCC[N+](C)(C)C)OC(=O)CCCCCCCCC.NC1=NC(=O)N([C@@H]2O[C@H](COP(=O)([O-])[O-])[C@@H](O)[C@H]2O)C=C1.[H+]
Status: approved, chemically balanced.

Enzymes curated in Swiss-Prot (6 proteins, 6 organisms):
- Homo sapiens (Human): CEPT1, Choline/ethanolaminephosphotransferase 1 (Q9Y6K0; physiological direction left-to-right; experimental; PMID:10191259)
- Gallus gallus (Chicken): CEPT1, Choline/ethanolaminephosphotransferase 1 (Q5ZKD1; physiological direction left-to-right; by similarity)
- Mus musculus (Mouse): Cept1, Choline/ethanolaminephosphotransferase 1 (Q8BGS7; physiological direction left-to-right; by similarity)
- Rattus norvegicus (Rat): Cept1, Choline/ethanolaminephosphotransferase 1 (Q6AXM5; physiological direction left-to-right; by similarity)
- Xenopus laevis (African clawed frog): cept1, Choline/ethanolaminephosphotransferase 1 (Q7ZYQ3; physiological direction left-to-right; by similarity)
- Xenopus tropicalis (Western clawed frog) (Silurana tropicalis): cept1, Choline/ethanolaminephosphotransferase 1 (Q28H54; physiological direction left-to-right; by similarity)

Literature: PMID:10191259

These participants make up RHEA:54236: 1,2-didecanoyl-sn-glycerol + CDP-choline = 1,2-didecanoyl-sn-glycero-3-phosphocholine + CMP + H(+)
Gene Ontology function: GO:0004142 diacylglycerol cholinephosphotransferase activity
Specific form of: CDP-choline + a 1,2-diacyl-sn-glycerol = a 1,2-diacyl-sn-glycero-3-phosphocholine + CMP + H(+) (RHEA:32939)
